Pathway figure: Molecular mechanism of GIP- and GLP-1-induced insulin secretion and Beta-cell survival
Paper: Role of GIP receptor signaling in β-cell survival. Norio Harada, et al. Diabetol Int. 2017 Jun;8(2):137-138. PMC6224956, F1

Caption: Molecular mechanism of GIP- and GLP-1-induced insulin secretion and β-cell survival. GIP and GLP-1 potentiate glucose-dependent insulin secretion through PKA and Epac2 (black arrows). GLP-1 is well known to be associated with β-cell survival (as it exerts an antiapototic effect), reduction of ER stress, and β-cell maturation and differentiation (blue arrows). Campbell et al. have shown a new pathway for GIP-induced β-cell survival (red arrows)
